L-serine biosynthesis in Escherichia coli (strain K12 / DH10B)

Class: Amino-acid biosynthesis

Sub-pathway: L-serine from 3-phospho-D-glycerate
Step 2 of 3: Phosphoserine aminotransferase, gene serC (ECDH10B_0977), UniProt B1X847, EC 2.6.1.52
  O-phospho-L-serine + 2-oxoglutarate = 3-phosphooxypyruvate + L-glutamate [RHEA:14329]
  4-(phosphooxy)-L-threonine + 2-oxoglutarate = (R)-3-hydroxy-2-oxo-4-phosphooxybutanoate + L-glutamate [RHEA:16573]
  Cofactors: pyridoxal 5'-phosphate
  Location: Cytoplasm
  Function: Catalyzes the reversible conversion of 3-phosphohydroxypyruvate to phosphoserine and of 3-hydroxy-2-oxo-4-phosphonooxybutanoate to phosphohydroxythreonine.
  Evidence for the pathway: by sequence model
